Pathway figure: FGF/FGFR signaling pathways
Paper: Characterization of FGFR signaling pathway as therapeutic targets for sarcoma patients. Wen-Ya Zhou, et al. Cancer Biol Med. 2016 Jun;13(2):260-268. PMC4944539, F1
Automatic matches of the figure's words to Homo sapiens gene names (unchecked): GRB2, FRS2, GAB1, SOS1
Automatic matches of the figure's words to Mus musculus gene names (unchecked): Grb2, Frs2, Gab1, Sos1, ras
